Pathway: Microbial metabolism in diverse environments (part 13 of 14)
KEGG reference pathway map01120

## Further reactions
2-Fluorobenzoate <=> 2-Fluorocyclohexadiene-cis,cis-1,2-diol-1-carboxylate. Reaction R08100: 2-Fluorobenzoate + NADH + H+ + Oxygen <=> 2-Fluorocyclohexadiene-cis,cis-1,2-diol-1-carboxylate + NAD+ [EC 1.14.12.10]. Catalysed by benzoate/toluate 1,2-dioxygenase subunit alpha (benA-xylX, K05549); benzoate/toluate 1,2-dioxygenase subunit beta (benB-xylY, K05550); benzoate/toluate 1,2-dioxygenase reductase component (benC-xylZ, K05784).
Reaction R08122: 2-Fluorocyclohexadiene-cis,cis-1,2-diol-1-carboxylate <=> Catechol [EC 1.3.1.-].
2-Fluorobenzoate <=> 6-Fluorocyclohexadiene-cis,cis-1,2-diol-1-carboxylate. Reaction R08101: 2-Fluorobenzoate + NADH + H+ + Oxygen <=> 6-Fluorocyclohexadiene-cis,cis-1,2-diol-1-carboxylate + NAD+ [EC 1.14.12.10]. Catalysed by benzoate/toluate 1,2-dioxygenase subunit alpha (benA-xylX, K05549); benzoate/toluate 1,2-dioxygenase subunit beta (benB-xylY, K05550); benzoate/toluate 1,2-dioxygenase reductase component (benC-xylZ, K05784).
Reaction R08123: 6-Fluorocyclohexadiene-cis,cis-1,2-diol-1-carboxylate <=> 3-Fluorocatechol [EC 1.3.1.-].
3-Fluorocatechol <=> 2-Fluoro-cis,cis-muconate. Reaction R08114: 3-Fluorocatechol + Oxygen <=> 2-Fluoro-cis,cis-muconate [EC 1.13.11.1]. Catalysed by catechol 1,2-dioxygenase (catA, K03381).
Reaction R08119: 2-Fluoro-cis,cis-muconate <=> 5-Fluoromuconolactone [EC 5.5.1.7]. Catalysed by chloromuconate cycloisomerase (K01860).
5-Fluoromuconolactone <=> 2-Maleylacetate. Reaction R08120: 5-Fluoromuconolactone + H2O <=> 2-Maleylacetate + Hydrofluoric acid [EC 3.1.1.45]. Catalysed by carboxymethylenebutenolidase (clcD, K01061).
Links Fluorobenzene and 4-Fluorocyclohexadiene-cis,cis-1,2-diol. Reaction R08103: Fluorobenzene + NADH + Oxygen + H+ <=> 4-Fluorocyclohexadiene-cis,cis-1,2-diol + NAD+ [EC 1.14.12.-].
4-Fluorocyclohexadiene-cis,cis-1,2-diol <=> 4-Fluorocatechol. Reaction R08105: 4-Fluorocyclohexadiene-cis,cis-1,2-diol + NAD+ <=> 4-Fluorocatechol + NADH + H+ [EC 1.3.1.-].
4-Fluorocatechol <=> 3-Fluoro-cis,cis-muconate. Reaction R08115: 4-Fluorocatechol + Oxygen <=> 3-Fluoro-cis,cis-muconate [EC 1.13.11.1]. Catalysed by catechol 1,2-dioxygenase (catA, K03381).
Reaction R08116: 3-Fluoro-cis,cis-muconate <=> 4-Fluoromuconolactone [EC 5.5.1.1]. Catalysed by muconate cycloisomerase (catB, K01856).
4-Fluoromuconolactone <=> 2-Maleylacetate. Reaction R08121: 4-Fluoromuconolactone + H2O <=> 2-Maleylacetate + Hydrofluoric acid [EC 3.1.1.45]. Catalysed by carboxymethylenebutenolidase (clcD, K01061).
Links Fluorobenzene and 1-Fluorocyclohexadiene-cis,cis-1,2-diol. Reaction R08104: Fluorobenzene + NADH + H+ + Oxygen <=> 1-Fluorocyclohexadiene-cis,cis-1,2-diol + NAD+ [EC 1.14.12.-].
Links 1-Fluorocyclohexadiene-cis,cis-1,2-diol and Catechol. Reaction R08106: 1-Fluorocyclohexadiene-cis,cis-1,2-diol <=> Catechol + Hydrofluoric acid. Non-enzymatic.
3-Fluorobenzoate <=> 3-Fluorocyclohexadiene-cis,cis-1,2-diol-1-carboxylate. Reaction R08108: 3-Fluorobenzoate + NADH + Oxygen + H+ <=> 3-Fluorocyclohexadiene-cis,cis-1,2-diol-1-carboxylate + NAD+ [EC 1.14.12.10]. Catalysed by benzoate/toluate 1,2-dioxygenase subunit alpha (benA-xylX, K05549); benzoate/toluate 1,2-dioxygenase subunit beta (benB-xylY, K05550); benzoate/toluate 1,2-dioxygenase reductase component (benC-xylZ, K05784).
3-Fluorocyclohexadiene-cis,cis-1,2-diol-1-carboxylate <=> 3-Fluorocatechol. Reaction R08111: 3-Fluorocyclohexadiene-cis,cis-1,2-diol-1-carboxylate + NAD+ <=> 3-Fluorocatechol + NADH + CO2 + H+ [EC 1.3.1.25]. Catalysed by dihydroxycyclohexadiene carboxylate dehydrogenase (benD-xylL, K05783).
3-Fluorobenzoate <=> 5-Fluorocyclohexadiene-cis,cis-1,2-diol-1-carboxylate. Reaction R08109: 3-Fluorobenzoate + NADH + H+ + Oxygen <=> 5-Fluorocyclohexadiene-cis,cis-1,2-diol-1-carboxylate + NAD+ [EC 1.14.12.10]. Catalysed by benzoate/toluate 1,2-dioxygenase subunit alpha (benA-xylX, K05549); benzoate/toluate 1,2-dioxygenase subunit beta (benB-xylY, K05550); benzoate/toluate 1,2-dioxygenase reductase component (benC-xylZ, K05784).
5-Fluorocyclohexadiene-cis,cis-1,2-diol-1-carboxylate <=> 4-Fluorocatechol. Reaction R08112: 5-Fluorocyclohexadiene-cis,cis-1,2-diol-1-carboxylate + NAD+ <=> 4-Fluorocatechol + NADH + CO2 + H+ [EC 1.3.1.25]. Catalysed by dihydroxycyclohexadiene carboxylate dehydrogenase (benD-xylL, K05783).
4-Fluorobenzoate <=> 4-Fluorocyclohexadiene-cis,cis-1,2-diol-1-carboxylate. Reaction R08110: 4-Fluorobenzoate + NADH + H+ + Oxygen <=> 4-Fluorocyclohexadiene-cis,cis-1,2-diol-1-carboxylate + NAD+ [EC 1.14.12.10]. Catalysed by benzoate/toluate 1,2-dioxygenase subunit alpha (benA-xylX, K05549); benzoate/toluate 1,2-dioxygenase subunit beta (benB-xylY, K05550); benzoate/toluate 1,2-dioxygenase reductase component (benC-xylZ, K05784).
4-Fluorocyclohexadiene-cis,cis-1,2-diol-1-carboxylate <=> 4-Fluorocatechol. Reaction R08113: 4-Fluorocyclohexadiene-cis,cis-1,2-diol-1-carboxylate + NAD+ <=> 4-Fluorocatechol + NADH + CO2 + H+ [EC 1.3.1.25]. Catalysed by dihydroxycyclohexadiene carboxylate dehydrogenase (benD-xylL, K05783).
4-Fluorobenzoate <=> 4-Fluorobenzoyl-CoA. Reaction R08117: 4-Fluorobenzoate + CoA + ATP <=> 4-Fluorobenzoyl-CoA + AMP + Diphosphate [EC 6.2.1.33]. Catalysed by 4-chlorobenzoate-CoA ligase (fcbA, K14417).
4-Fluorobenzoyl-CoA <=> 4-Hydroxybenzoyl-CoA. Reaction R08118: 4-Fluorobenzoyl-CoA + H2O <=> 4-Hydroxybenzoyl-CoA + Hydrofluoric acid [EC 3.8.1.7]. Catalysed by 4-chlorobenzoyl-CoA dehalogenase (fcbB, K14418).
L-Fucose <=> L-Fucono-1,5-lactone. Reaction R08926: L-Fucose + NAD+ <=> L-Fucono-1,5-lactone + NADH + H+ [EC 1.1.1.122]. Catalysed by D-threo-aldose 1-dehydrogenase (K00064); D-threo-aldose 1-dehydrogenase (HSD17B14, K28472).
L-Fucono-1,5-lactone <=> L-Fuconate. Reaction R10689: L-Fucono-1,5-lactone + H2O <=> L-Fuconate [EC 3.1.1.120, 3.1.1.-]. Catalysed by L-fucono-1,5-lactonase (K07046).
L-Fuconate <=> 2-Dehydro-3-deoxy-L-fuconate. Reaction R03688: L-Fuconate <=> 2-Dehydro-3-deoxy-L-fuconate + H2O [EC 4.2.1.68]. Catalysed by L-fuconate dehydratase (fucD, K18334).
2-Dehydro-3-deoxy-L-fuconate <=> 2,4-Diketo-3-deoxy-L-fuconate. Reaction R10690: 2-Dehydro-3-deoxy-L-fuconate + NAD+ <=> 2,4-Diketo-3-deoxy-L-fuconate + NADH + H+ [EC 1.1.1.434, 1.1.1.-]. Catalysed by 2-dehydro-3-deoxy-L-fuconate 4-dehydrogenase (K18335).
2-Dehydro-3-deoxy-L-fuconate <=> (S)-Lactaldehyde. Reaction R13181: 2-Dehydro-3-deoxy-L-fuconate <=> Pyruvate + (S)-Lactaldehyde [EC 4.1.2.64]. Catalysed by 2-dehydro-3-deoxy-L-fuconate aldolase (fucH, K26911).
Reaction R09102: Bis(4-hydroxyphenyl)methane <=> Bis(4-hydroxyphenyl)methanol [EC 1.14.-.-].
Reaction R09103: Bis(4-hydroxyphenyl)methanol <=> 4,4'-Dihydroxybenzophenone [EC 1.1.-.-].
Reaction R09104: 4,4'-Dihydroxybenzophenone <=> 4-Hydroxyphenyl-4-hydroxybenzoate [EC 1.14.-.-].
4-Hydroxyphenyl-4-hydroxybenzoate <=> 4-Hydroxybenzoate + Hydroquinone. Reaction R09105: 4-Hydroxyphenyl-4-hydroxybenzoate + H2O <=> 4-Hydroxybenzoate + Hydroquinone [EC 3.1.1.-].
Ethanol <=> Acetaldehyde. Reaction R09127: Ethanol + 2 Ferricytochrome cL <=> Acetaldehyde + 2 Ferrocytochrome cL + 2 H+ [EC 1.1.2.7]. Catalysed by methanol dehydrogenase (cytochrome c) subunit 1 (mdh1, mxaF, K14028); methanol dehydrogenase (cytochrome c) subunit 2 (mdh2, mxaI, K14029).
Links 1,2,3,4-Tetrachlorobenzene and cis-Chlorobenzene dihydrodiol. Reaction R09130: 1,2,3,4-Tetrachlorobenzene + Oxygen + NADH + H+ <=> cis-Chlorobenzene dihydrodiol + NAD+ [EC 1.14.12.-].
cis-Chlorobenzene dihydrodiol <=> Tetrachlorocatechol. Reaction R09132: cis-Chlorobenzene dihydrodiol + NAD+ <=> Tetrachlorocatechol + NADH + H+ [EC 1.3.1.-].
Tetrachlorocatechol <=> Tetrachloro-cis,cis-muconate. Reaction R09134: Tetrachlorocatechol + Oxygen <=> Tetrachloro-cis,cis-muconate [EC 1.13.11.1]. Catalysed by catechol 1,2-dioxygenase (catA, K03381).
Tetrachloro-cis,cis-muconate <=> 2,3,5-Trichlorodienelactone. Reaction R09135: Tetrachloro-cis,cis-muconate <=> 2,3,5-Trichlorodienelactone + Hydrochloric acid [EC 5.5.1.7]. Catalysed by chloromuconate cycloisomerase (K01860).
2,3,5-Trichlorodienelactone <=> 2,3,5-Trichloromaleylacetate. Reaction R09136: 2,3,5-Trichlorodienelactone + H2O <=> 2,3,5-Trichloromaleylacetate [EC 3.1.1.45]. Catalysed by carboxymethylenebutenolidase (clcD, K01061).
2,3,5-Trichloromaleylacetate <=> 2,4-Dichloro-3-oxoadipate. Reaction R09137: 2,3,5-Trichloromaleylacetate + 2 NADH + 2 H+ <=> 2,4-Dichloro-3-oxoadipate + 2 NAD+ + Hydrochloric acid [EC 1.3.1.32]. Catalysed by maleylacetate reductase (K00217).
2,3,5-Trichloromaleylacetate <=> 2,4-Dichloro-3-oxoadipate. Reaction R09138: 2,3,5-Trichloromaleylacetate + 2 NADPH + 2 H+ <=> 2,4-Dichloro-3-oxoadipate + 2 NADP+ + Hydrochloric acid [EC 1.3.1.32]. Catalysed by maleylacetate reductase (K00217).
cis-Chlorobenzene dihydrodiol <=> Tetrachlorocatechol. Reaction R09133: cis-Chlorobenzene dihydrodiol + NADP+ <=> Tetrachlorocatechol + NADPH + H+ [EC 1.3.1.-].
Links 1,2,3,4-Tetrachlorobenzene and cis-Chlorobenzene dihydrodiol. Reaction R09131: 1,2,3,4-Tetrachlorobenzene + Oxygen + NADPH + H+ <=> cis-Chlorobenzene dihydrodiol + NADP+ [EC 1.14.12.-].
Links 1,1,1-Trichloroethane and Trichloroethanol. Reaction R09148: 1,1,1-Trichloroethane + NADH + H+ + Oxygen <=> Trichloroethanol + NAD+ + H2O [EC 1.14.13.25]. Enzyme: methane monooxygenase (soluble).
Reaction R09149: Trichloroethanol <=> Chloral [EC 1.1.-.-].
1,1,1-Trichloroethane <=> 1,1-Dichloroethane. Reaction R09154: 1,1,1-Trichloroethane <=> 1,1-Dichloroethane + Hydrochloric acid [EC 1.97.1.-].
1,1-Dichloroethane <=> Chloroethane. Reaction R09155: 1,1-Dichloroethane <=> Chloroethane + Hydrochloric acid [EC 1.97.1.-].
Links Chloroethane and Acetaldehyde. Reaction R09156: Chloroethane + Oxygen + Reduced acceptor <=> Acetaldehyde + Hydrochloric acid + Acceptor + H2O [EC 1.14.99.39, 1.13.12.-]. Enzyme: ammonia monooxygenase.
Benzo[a]pyrene <=> Benzo[a]pyrene-cis-9,10-dihydrodiol. Reaction R09159: Benzo[a]pyrene + Oxygen + NADH + H+ <=> Benzo[a]pyrene-cis-9,10-dihydrodiol + NAD+ [EC 1.14.12.12]. Catalysed by naphthalene 1,2-dioxygenase ferredoxin component (nahAb, nagAb, K14578); naphthalene 1,2-dioxygenase subunit alpha (nahAc, ndoB, K14579); naphthalene 1,2-dioxygenase subunit beta (nahAd, ndoC, K14580); naphthalene 1,2-dioxygenase ferredoxin reductase component (nahAa, nagAa, K14581).
Benzo[a]pyrene-cis-9,10-dihydrodiol <=> 9,10-Dihydroxybenzo[a]pyrene. Reaction R09183: Benzo[a]pyrene-cis-9,10-dihydrodiol + NAD+ <=> 9,10-Dihydroxybenzo[a]pyrene + NADH + H+ [EC 1.3.1.29]. Catalysed by cis-1,2-dihydro-1,2-dihydroxynaphthalene/dibenzothiophene dihydrodiol dehydrogenase (nahB, doxE, K14582).
Links 9,10-Dihydroxybenzo[a]pyrene and cis-4-(8-Hydroxypyren-7-yl)-2-oxobut-3-enoate. Reaction R09184: 9,10-Dihydroxybenzo[a]pyrene + Oxygen <=> cis-4-(8-Hydroxypyren-7-yl)-2-oxobut-3-enoate [EC 1.13.11.-].
Links cis-4-(8-Hydroxypyren-7-yl)-2-oxobut-3-enoate and Formate + 10-Oxabenzo[def]chrysen-9-one. Reaction R09185: cis-4-(8-Hydroxypyren-7-yl)-2-oxobut-3-enoate <=> 10-Oxabenzo[def]chrysen-9-one + Formate [EC 4.1.3.-].
Reaction R09203: cis-4-(8-Hydroxypyren-7-yl)-2-oxobut-3-enoate <=> 7,8-Dihydropyrene-7-carboxylate.
Links Benzo[a]pyrene and Benzo[a]pyrene-cis-7,8-dihydrodiol. Reaction R09160: Benzo[a]pyrene + Oxygen + NADH + H+ <=> Benzo[a]pyrene-cis-7,8-dihydrodiol + NAD+ [EC 1.14.12.-].
Links Benzo[a]pyrene-cis-7,8-dihydrodiol and cis-4-(7-Hydroxtpyren-8-yl)-2-oxobut-3-enoate. Reaction R09182: Benzo[a]pyrene-cis-7,8-dihydrodiol + Oxygen <=> cis-4-(7-Hydroxtpyren-8-yl)-2-oxobut-3-enoate.
Reaction R09202: cis-4-(7-Hydroxtpyren-8-yl)-2-oxobut-3-enoate <=> 7,8-Dihydropyrene-8-carboxylate.
Links Pyrene and cis-4,5-Dihydroxy-4,5-dihydropyrene. Reaction R09161: Pyrene + Oxygen <=> cis-4,5-Dihydroxy-4,5-dihydropyrene [EC 1.14.-.-].
cis-4,5-Dihydroxy-4,5-dihydropyrene <=> 4,5-Dihydroxypyrene. Reaction R09162: cis-4,5-Dihydroxy-4,5-dihydropyrene + NAD+ <=> 4,5-Dihydroxypyrene + NADH + H+ [EC 1.3.1.29]. Catalysed by cis-1,2-dihydro-1,2-dihydroxynaphthalene/dibenzothiophene dihydrodiol dehydrogenase (nahB, doxE, K14582).
Links 4,5-Dihydroxypyrene and Phenanthrene-4,5-dicarboxylate. Reaction R09163: 4,5-Dihydroxypyrene + Oxygen <=> Phenanthrene-4,5-dicarboxylate [EC 1.13.11.-].
Links Phenanthrene-4,5-dicarboxylate and Phenanthrene-4-carboxylate. Reaction R09164: Phenanthrene-4,5-dicarboxylate <=> Phenanthrene-4-carboxylate + CO2 [EC 4.1.1.-].
Links Phenanthrene-4-carboxylate and cis-3,4-Phenanthrenedihydrodiol-4-carboxylate. Reaction R09165: Phenanthrene-4-carboxylate + Oxygen + NADH + H+ <=> cis-3,4-Phenanthrenedihydrodiol-4-carboxylate + NAD+ [EC 1.14.12.-].
Links cis-3,4-Phenanthrenedihydrodiol-4-carboxylate and Phenanthrene-3,4-diol. Reaction R09166: cis-3,4-Phenanthrenedihydrodiol-4-carboxylate <=> Phenanthrene-3,4-diol + CO2 [EC 1.3.-.-].
Reaction R09239: 4,5-Dihydroxypyrene <=> Pyrene-4,5-dione.
Reaction R09218: Pyrene-4,5-dione <=> Phenanthrene-4,5-dicarboxylate [EC 1.6.-.-].
Links Pyrene-4,5-dione and 4,5-Dihydroxypyrene. Reaction R09219: Pyrene-4,5-dione + NADH + H+ <=> 4,5-Dihydroxypyrene + NAD+ [EC 1.6.5.-].
Links Pyrene and Pyrene-4,5-oxide. Reaction R09167: Pyrene + Oxygen <=> Pyrene-4,5-oxide + H2O [EC 1.14.-.-].
Links Pyrene-4,5-oxide and trans-4,5-Dihydroxy-4,5-dihydropyrene. Reaction R09168: Pyrene-4,5-oxide + H2O <=> trans-4,5-Dihydroxy-4,5-dihydropyrene [EC 3.3.2.-].
Links Pyrene and Pyrene-1,2-oxide. Reaction R09169: Pyrene + Oxygen <=> Pyrene-1,2-oxide + H2O [EC 1.14.-.-].
Reaction R09170: Pyrene-1,2-oxide <=> 1-Hydroxypyrene. Non-enzymatic.
Links 1-Hydroxypyrene and 1-Hydroxypyrene-6,7-oxide. Reaction R09171: 1-Hydroxypyrene + Oxygen <=> 1-Hydroxypyrene-6,7-oxide + H2O [EC 1.14.-.-].
Reaction R09172: 1-Hydroxypyrene-6,7-oxide <=> 1,6-Dihydroxypyrene. Non-enzymatic.
Reaction R09173: 1,6-Dihydroxypyrene <=> Pyrene-1,6-dione. Non-enzymatic.
Links 1-Hydroxypyrene and 1-Hydroxypyrene-7,8-oxide. Reaction R09174: 1-Hydroxypyrene + Oxygen <=> 1-Hydroxypyrene-7,8-oxide + H2O [EC 1.14.-.-].
Reaction R09175: 1-Hydroxypyrene-7,8-oxide <=> 1,8-Dihydroxypyrene. Non-enzymatic.
Reaction R09176: 1,8-Dihydroxypyrene <=> Pyrene-1,8-dione. Non-enzymatic.
1-Hydroxypyrene <=> 1-Methoxypyrene. Reaction R09177: 1-Hydroxypyrene + S-Adenosyl-L-methionine <=> 1-Methoxypyrene + S-Adenosyl-L-homocysteine [EC 2.1.1.-].
Links 1-Methoxypyrene and 1-Methoxypyrene-6,7-oxide. Reaction R09178: 1-Methoxypyrene + Oxygen <=> 1-Methoxypyrene-6,7-oxide + H2O [EC 1.14.-.-].
Reaction R09179: 1-Methoxypyrene-6,7-oxide <=> 1-Hydroxy-6-methoxypyrene. Non-enzymatic.
1-Hydroxy-6-methoxypyrene <=> 1,6-Dimethoxypyrene. Reaction R09180: 1-Hydroxy-6-methoxypyrene + CH3-R <=> 1,6-Dimethoxypyrene + R [EC 2.1.1.-].
Reaction R09181: 1-Hydroxypyrene <=> 1-Pyrenylsulfate [EC 2.8.2.-].
Links 2,4-Dichlorotoluene and 4,6-Dichloro-3-methyl-cis-1,2-dihydroxycyclohexa-3,5-diene. Reaction R09201: 2,4-Dichlorotoluene + NADH + Oxygen + H+ <=> 4,6-Dichloro-3-methyl-cis-1,2-dihydroxycyclohexa-3,5-diene + NAD+ [EC 1.14.12.-].
Links 4,6-Dichloro-3-methyl-cis-1,2-dihydroxycyclohexa-3,5-diene and 4,6-Dichloro-3-methylcatechol. Reaction R09213: 4,6-Dichloro-3-methyl-cis-1,2-dihydroxycyclohexa-3,5-diene + NAD+ <=> 4,6-Dichloro-3-methylcatechol + NADH + H+ [EC 1.3.1.-].
Links 4,6-Dichloro-3-methylcatechol and 3,5-Dichloro-2-methylmuconate. Reaction R09214: 4,6-Dichloro-3-methylcatechol + Oxygen <=> 3,5-Dichloro-2-methylmuconate [EC 1.13.11.-].
Reaction R09215: 3,5-Dichloro-2-methylmuconate <=> 3,5-Dichloro-2-methylmuconolactone [EC 5.5.1.7]. Catalysed by chloromuconate cycloisomerase (K01860).
3,5-Dichloro-2-methylmuconolactone <=> 3-Chloro-2-methyldienelactone. Reaction R09217: 3,5-Dichloro-2-methylmuconolactone <=> 3-Chloro-2-methyldienelactone + Hydrochloric acid [EC 5.5.1.7]. Catalysed by chloromuconate cycloisomerase (K01860).
3-Chloro-2-methyldienelactone <=> 3-Chloro-2-methylmaleylacetate. Reaction R09220: 3-Chloro-2-methyldienelactone + H2O <=> 3-Chloro-2-methylmaleylacetate [EC 3.1.1.45]. Catalysed by carboxymethylenebutenolidase (clcD, K01061).
3,5-Dichloro-2-methylmuconate <=> 2-Chloro-5-methyl-cis-dienelactone. Reaction R09221: 3,5-Dichloro-2-methylmuconate <=> 2-Chloro-5-methyl-cis-dienelactone + Hydrochloric acid [EC 5.5.1.7]. Catalysed by chloromuconate cycloisomerase (K01860).
2-Chloro-5-methyl-cis-dienelactone <=> 2-Chloro-5-methylmaleylacetate. Reaction R09222: 2-Chloro-5-methyl-cis-dienelactone + H2O <=> 2-Chloro-5-methylmaleylacetate [EC 3.1.1.45]. Catalysed by carboxymethylenebutenolidase (clcD, K01061).
2-Chloro-5-methylmaleylacetate <=> 5-Methylmaleylacetate. Reaction R09223: 2-Chloro-5-methylmaleylacetate + NADH + H+ <=> 5-Methylmaleylacetate + NAD+ + Hydrochloric acid [EC 1.3.1.32]. Catalysed by maleylacetate reductase (K00217).
5-Methylmaleylacetate <=> 2-Methyl-3-oxoadipate. Reaction R09224: 5-Methylmaleylacetate + NADH + H+ <=> 2-Methyl-3-oxoadipate + NAD+ [EC 1.3.1.32]. Catalysed by maleylacetate reductase (K00217).
Links Benzo[a]pyrene and Benzo[a]pyrene-cis-4,5-dihydrodiol. Reaction R09204: Benzo[a]pyrene + Oxygen + NADH + H+ <=> Benzo[a]pyrene-cis-4,5-dihydrodiol + NAD+ [EC 1.14.12.-].
Reaction R09205: Benzo[a]pyrene-cis-4,5-dihydrodiol <=> 4,5-Dihydroxybenzo[a]pyrene [EC 1.3.-.-].
Links 4,5-Dihydroxybenzo[a]pyrene and 4,5-Chrysenedicarboxylate. Reaction R09206: 4,5-Dihydroxybenzo[a]pyrene + Oxygen <=> 4,5-Chrysenedicarboxylate [EC 1.13.11.-].
Links 4,5-Chrysenedicarboxylate and 4-Chrysenecarboxylate. Reaction R09207: 4,5-Chrysenedicarboxylate <=> 4-Chrysenecarboxylate + CO2 [EC 4.1.1.-].
Links 4,5-Chrysenedicarboxylate and 5-Chrysenecarboxylate. Reaction R09208: 4,5-Chrysenedicarboxylate <=> 5-Chrysenecarboxylate + CO2 [EC 4.1.1.-].
Links Benzo[a]pyrene and Benzo[a]pyrene-cis-11,12-dihydrodiol. Reaction R09209: Benzo[a]pyrene + NADH + H+ + Oxygen <=> Benzo[a]pyrene-cis-11,12-dihydrodiol + NAD+ [EC 1.14.12.-].
Reaction R09216: Benzo[a]pyrene-cis-11,12-dihydrodiol <=> 11,12-Dihydroxybenzo[a]pyrene [EC 1.3.-.-].
Links Benzo[a]pyrene and Benzo[a]pyrene-11,12-epoxide. Reaction R09210: Benzo[a]pyrene + Oxygen <=> Benzo[a]pyrene-11,12-epoxide [EC 1.14.-.-].
Links Benzo[a]pyrene-11,12-epoxide and Benzo[a]pyrene-trans-11,12-dihydrodiol. Reaction R09211: Benzo[a]pyrene-11,12-epoxide + H2O <=> Benzo[a]pyrene-trans-11,12-dihydrodiol [EC 3.3.2.-].
Reaction R09212: Benzo[a]pyrene-trans-11,12-dihydrodiol <=> 11,12-Dihydroxybenzo[a]pyrene [EC 1.3.-.-].
Links 2,4-Dinitrotoluene and 2-Amino-4-nitrotoluene. Reaction R09231: 2,4-Dinitrotoluene + 3 NADH + 3 H+ <=> 2-Amino-4-nitrotoluene + 3 NAD+ + 2 H2O [EC 1.7.1.-].
Links 2,4-Dinitrotoluene and 4-Amino-2-nitrotoluene. Reaction R09232: 2,4-Dinitrotoluene + 3 NADH + 3 H+ <=> 4-Amino-2-nitrotoluene + 3 NAD+ + 2 H2O [EC 1.7.1.-].
Links 4-Amino-2-nitrotoluene and 2,4-Diaminotoluene. Reaction R09235: 4-Amino-2-nitrotoluene + 3 NADH + 3 H+ <=> 2,4-Diaminotoluene + 3 NAD+ + 2 H2O [EC 1.7.1.-].
Links 4-Amino-2-nitrotoluene and 2,4-Diaminotoluene. Reaction R09243: 4-Amino-2-nitrotoluene + 3 NADPH + 3 H+ <=> 2,4-Diaminotoluene + 3 NADP+ + 2 H2O [EC 1.7.1.-].
2,4-Dinitrotoluene <=> 4-Methyl-5-nitrocatechol. Reaction R09233: 2,4-Dinitrotoluene + NADH + Oxygen + H+ <=> 4-Methyl-5-nitrocatechol + NAD+ + Nitrite [EC 1.14.12.24]. Catalysed by naphthalene 1,2-dioxygenase ferredoxin component (nahAb, nagAb, K14578); naphthalene 1,2-dioxygenase subunit alpha (nahAc, ndoB, K14579); naphthalene 1,2-dioxygenase subunit beta (nahAd, ndoC, K14580); naphthalene 1,2-dioxygenase ferredoxin reductase component (nahAa, nagAa, K14581).
4-Methyl-5-nitrocatechol <=> 2-Hydroxy-5-methylquinone. Reaction R09234: 4-Methyl-5-nitrocatechol + NADPH + Oxygen + H+ <=> 2-Hydroxy-5-methylquinone + NADP+ + Nitrite + H2O [EC 1.14.13.210]. Catalysed by 4-methyl-5-nitrocatechol 5-monooxygenase (dntB, K21683).
Links 2-Hydroxy-5-methylquinone and 2,4,5-Trihydroxytoluene. Reaction R09236: 2-Hydroxy-5-methylquinone + NADH + H+ <=> 2,4,5-Trihydroxytoluene + NAD+ [EC 1.1.1.-].
Links 2,4,5-Trihydroxytoluene and cis,cis-2,4-Dihydroxy-5-methyl-6-oxo-2,4-hexadienoate. Reaction R09237: 2,4,5-Trihydroxytoluene + Oxygen <=> cis,cis-2,4-Dihydroxy-5-methyl-6-oxo-2,4-hexadienoate [EC 1.13.11.-].
Links cis,cis-2,4-Dihydroxy-5-methyl-6-oxo-2,4-hexadienoate and (S)-Methylmalonate semialdehyde + Pyruvate. Reaction R09238: cis,cis-2,4-Dihydroxy-5-methyl-6-oxo-2,4-hexadienoate + H2O <=> (S)-Methylmalonate semialdehyde + Pyruvate [EC 3.7.1.-].
4-Methyl-5-nitrocatechol <=> 2-Hydroxy-5-methylquinone. Reaction R11150: 4-Methyl-5-nitrocatechol + NADH + Oxygen + H+ <=> 2-Hydroxy-5-methylquinone + NAD+ + Nitrite + H2O [EC 1.14.13.210]. Catalysed by 4-methyl-5-nitrocatechol 5-monooxygenase (dntB, K21683).
Links 2,4-Dinitrotoluene and 2-Amino-4-nitrotoluene. Reaction R09241: 2,4-Dinitrotoluene + 3 NADPH + 3 H+ <=> 2-Amino-4-nitrotoluene + 3 NADP+ + 2 H2O [EC 1.7.1.-].
Links 2,4-Dinitrotoluene and 4-Amino-2-nitrotoluene. Reaction R09242: 2,4-Dinitrotoluene + 3 NADPH + 3 H+ <=> 4-Amino-2-nitrotoluene + 3 NADP+ + 2 H2O [EC 1.7.1.-].
Syringic acid <=> 3-O-Methylgallate. Reaction R09270: Syringic acid + Tetrahydrofolate <=> 3-O-Methylgallate + 5-Methyltetrahydrofolate [EC 2.1.1.-]. Catalysed by syringate O-demethylase (desA, K15064).
3-O-Methylgallate <=> 2-Pyrone-4,6-dicarboxylate. Reaction R04280: 3-O-Methylgallate + Oxygen <=> 2-Pyrone-4,6-dicarboxylate + Methanol [EC 1.13.11.8, 1.13.11.-]. Catalysed by protocatechuate 4,5-dioxygenase, alpha chain (ligA, K04100); protocatechuate 4,5-dioxygenase, beta chain (ligB, K04101); 3-O-methylgallate 3,4-dioxygenase (desZ, K15065).
3-O-Methylgallate <=> Gallate. Reaction R09271: 3-O-Methylgallate + Tetrahydrofolate <=> Gallate + 5-Methyltetrahydrofolate [EC 2.1.1.341]. Catalysed by vanillate/3-O-methylgallate O-demethylase (ligM, K15066).
Gallate <=> 1,2,3-Trihydroxybenzene. Reaction R03247: Gallate <=> 1,2,3-Trihydroxybenzene + CO2 [EC 4.1.1.59]. Catalysed by gallate decarboxylase subunit C (lpdC, K22958); gallate decarboxylase subunit B (lpdB, K22959); gallate decarboxylase subunit D (lpdD, K22960).
Reaction R04297: 1,2,3-Trihydroxybenzene <=> Phloroglucinol [EC 5.4.4.9]. Catalysed by pyrogallol-phloroglucinol isomerase large subunit (athL, K00539); pyrogallol-phloroglucinol isomerase small subunit (bthL, K28789).
Gallate <=> (1E)-4-Oxobut-1-ene-1,2,4-tricarboxylate. Reaction R09565: Gallate + Oxygen <=> (1E)-4-Oxobut-1-ene-1,2,4-tricarboxylate [EC 1.13.11.57, 1.13.11.8]. Catalysed by gallate dioxygenase (desB, galA, K04099); protocatechuate 4,5-dioxygenase, alpha chain (ligA, K04100); protocatechuate 4,5-dioxygenase, beta chain (ligB, K04101).
3-O-Methylgallate <=> 4-Carboxy-2-hydroxy-6-methoxy-6-oxohexa-2,4-dienoate. Reaction R09272: 3-O-Methylgallate + Oxygen <=> 4-Carboxy-2-hydroxy-6-methoxy-6-oxohexa-2,4-dienoate [EC 1.13.11.8, 1.13.11.-]. Catalysed by protocatechuate 4,5-dioxygenase, alpha chain (ligA, K04100); protocatechuate 4,5-dioxygenase, beta chain (ligB, K04101); 3-O-methylgallate 3,4-dioxygenase (desZ, K15065).
Links 4-Carboxy-2-hydroxy-6-methoxy-6-oxohexa-2,4-dienoate and Methanol + (1E)-4-Oxobut-1-ene-1,2,4-tricarboxylate. Reaction R09273: 4-Carboxy-2-hydroxy-6-methoxy-6-oxohexa-2,4-dienoate + H2O <=> (1E)-4-Oxobut-1-ene-1,2,4-tricarboxylate + Methanol.
Links 4-Carboxy-2-hydroxy-6-methoxy-6-oxohexa-2,4-dienoate and Methanol + 2-Pyrone-4,6-dicarboxylate. Reaction R09274: 4-Carboxy-2-hydroxy-6-methoxy-6-oxohexa-2,4-dienoate <=> 2-Pyrone-4,6-dicarboxylate + Methanol. Non-enzymatic.
5,5'-Dehydrodivanillate <=> 2,2',3-Trihydroxy-3'-methoxy-5,5'-dicarboxybiphenyl. Reaction R09275: 5,5'-Dehydrodivanillate + Oxygen + NADPH + H+ <=> 2,2',3-Trihydroxy-3'-methoxy-5,5'-dicarboxybiphenyl + NADP+ + H2O + Formaldehyde. Catalysed by 5,5'-dehydrodivanillate O-demethylase oxygenase subunit (ligXa, K15060); 5,5'-dehydrodivanillate O-demethylase ferredoxin subunit (ligXc, K24244); 5,5'-dehydrodivanillate O-demethylase ferredoxin reductase subunit (ligXd, K24245).
2,2',3-Trihydroxy-3'-methoxy-5,5'-dicarboxybiphenyl <=> 4-[2-(5-Carboxy-2-hydroxy-3-methoxyphenyl)-2-oxoethylidene]-2-hydroxy-2-pentenedioate. Reaction R09276: 2,2',3-Trihydroxy-3'-methoxy-5,5'-dicarboxybiphenyl + Oxygen <=> 4-[2-(5-Carboxy-2-hydroxy-3-methoxyphenyl)-2-oxoethylidene]-2-hydroxy-2-pentenedioate. Catalysed by OH-DDVA oxygenase (ligZ, K15061).
Links 3-Nitrophenol and 3-Hydroxyaminophenol. Reaction R09288: 3-Nitrophenol + 2 NADH + 2 H+ <=> 3-Hydroxyaminophenol + 2 NAD+ + H2O [EC 1.7.1.-].
Reaction R06988: 3-Hydroxyaminophenol <=> Aminohydroquinone [EC 5.4.4.3]. Catalysed by 3-(hydroxyamino)phenol mutase (glnA, K20712).
Links Aminohydroquinone and Benzene-1,2,4-triol. Reaction R09287: Aminohydroquinone + H2O <=> Benzene-1,2,4-triol + Ammonia.
Reaction R09284: 3-Hydroxyaminophenol <=> 4-Aminocatechol [EC 5.4.4.3]. Catalysed by 3-(hydroxyamino)phenol mutase (glnA, K20712).
Links 4-Aminocatechol and Benzene-1,2,4-triol. Reaction R09285: 4-Aminocatechol + H2O <=> Benzene-1,2,4-triol + Ammonia.
(S)-Limonene <=> (4S)-Limonene-1,2-epoxide. Reaction R09385: (S)-Limonene + NADH + H+ + Oxygen <=> (4S)-Limonene-1,2-epoxide + NAD+ + H2O [EC 1.14.13.107]. Catalysed by limonene 1,2-monooxygenase (limB, K14733).
(4S)-Limonene-1,2-epoxide <=> (1R,2R,4S)-Limonene-1,2-diol. Reaction R09387: (4S)-Limonene-1,2-epoxide + H2O <=> (1R,2R,4S)-Limonene-1,2-diol [EC 3.3.2.8]. Catalysed by limonene-1,2-epoxide hydrolase (K10533).
Links (1R,2R,4S)-Limonene-1,2-diol and (1R,4S)-1-Hydroxy-2-oxolimonene. Reaction R09388: (1R,2R,4S)-Limonene-1,2-diol + NAD+ <=> (1R,4S)-1-Hydroxy-2-oxolimonene + NADH + H+ [EC 1.1.1.297]. Enzyme: limonene-1,2-diol dehydrogenase.
Links (1R,4S)-1-Hydroxy-2-oxolimonene and (4S)-7-Hydroxy-4-isopropenyl-7-methyl-2-oxo-oxepanone. Reaction R09390: (1R,4S)-1-Hydroxy-2-oxolimonene + NADPH + Oxygen + H+ <=> (4S)-7-Hydroxy-4-isopropenyl-7-methyl-2-oxo-oxepanone + NADP+ + H2O [EC 1.14.13.105]. Enzyme: monocyclic monoterpene ketone monooxygenase.
Reaction R09391: (4S)-7-Hydroxy-4-isopropenyl-7-methyl-2-oxo-oxepanone <=> (3S)-3-Isopropenyl-6-oxoheptanoate [EC 1.14.13.105]. Enzyme: monocyclic monoterpene ketone monooxygenase.
(S)-Limonene <=> (4S)-Limonene-1,2-epoxide. Reaction R09389: (S)-Limonene + NADPH + Oxygen + H+ <=> (4S)-Limonene-1,2-epoxide + NADP+ + H2O [EC 1.14.13.107]. Catalysed by limonene 1,2-monooxygenase (limB, K14733).
(R)-Limonene <=> Limonene-1,2-epoxide. Reaction R09393: (R)-Limonene + NADPH + Oxygen + H+ <=> Limonene-1,2-epoxide + NADP+ + H2O [EC 1.14.13.107]. Catalysed by limonene 1,2-monooxygenase (limB, K14733).
Ethanol <=> Acetaldehyde. Reaction R09479: Ethanol + Ubiquinone <=> Acetaldehyde + Ubiquinol [EC 1.1.5.5]. Catalysed by alcohol dehydrogenase (quinone), dehydrogenase subunit (adhA, K22473); alcohol dehydrogenase (quinone), cytochrome c subunit (adhB, K22474).
Methanesulfonic acid <=> Sulfite. Reaction R09513: Methanesulfonic acid + NADH + H+ + Oxygen <=> Formaldehyde + NAD+ + Sulfite + H2O [EC 1.14.13.111]. Catalysed by toluene monooxygenase system ferredoxin subunit (tmoC, tbuB, K15762); toluene monooxygenase electron transfer component (tmoF, tbuC, K15765); methanesulfonate monooxygenase subunit alpha (msmA, K16968); methanesulfonate monooxygenase subunit beta (msmB, K16969).
3,4-Didehydroadipyl-CoA semialdehyde <=> 3,4-Didehydroadipyl-CoA. Reaction R09554: 3,4-Didehydroadipyl-CoA semialdehyde + NADP+ + H2O <=> 3,4-Didehydroadipyl-CoA + NADPH + H+ [EC 1.2.1.77]. Catalysed by 3,4-dehydroadipyl-CoA semialdehyde dehydrogenase (boxD, K15514).
Reaction R11769: 3,4-Didehydroadipyl-CoA <=> 5-Carboxy-2-pentenoyl-CoA.
D-erythro-3-Hydroxyaspartate <=> Glyoxylate + Glycine. Reaction R09718: D-erythro-3-Hydroxyaspartate <=> Glycine + Glyoxylate [EC 4.1.3.41]. Catalysed by 3-hydroxy-D-aspartate aldolase (dhaa, bhcC, K18425).
(R)-Lactate <=> Methylglyoxal. Reaction R09796: (R)-Lactate <=> Methylglyoxal + H2O [EC 4.2.1.130]. Catalysed by D-lactate dehydratase / protein deglycase (hchA, K05523); D-lactate dehydratase (DJ1D, K18881); D-lactate dehydratase (GLX3, HSP31, K22211).
Cholesterol <=> Cholest-4-en-3-one. Reaction R09920: Cholesterol + NAD+ <=> Cholest-4-en-3-one + NADH + H+ [EC 1.1.1.145, 5.3.3.1]. Catalysed by 3beta-hydroxy-Delta5-steroid dehydrogenase / steroid Delta-isomerase (hsd, K16045).
1D-chiro-Inositol <=> 1-Keto-D-chiro-inositol. Reaction R09951: 1D-chiro-Inositol + NAD+ <=> 1-Keto-D-chiro-inositol + NADH + H+ [EC 1.1.1.369]. Catalysed by myo-inositol 2-dehydrogenase / D-chiro-inositol 1-dehydrogenase (iolG, K00010).
Reaction R09952: 1-Keto-D-chiro-inositol <=> 2,4,6/3,5-Pentahydroxycyclohexanone [EC 5.3.99.11]. Catalysed by 2-keto-myo-inositol isomerase (iolI, K06606).
scyllo-Inositol <=> 2,4,6/3,5-Pentahydroxycyclohexanone. Reaction R09953: scyllo-Inositol + NAD+ <=> 2,4,6/3,5-Pentahydroxycyclohexanone + NADH + H+ [EC 1.1.1.370]. Catalysed by scyllo-inositol 2-dehydrogenase (NAD+) (iolX, K16043).
